Organism: Saccharophagus degradans (strain 2-40 / ATCC 43961 / DSM 17024)

Sub-pathway: 1-deoxy-D-xylulose 5-phosphate from D-glyceraldehyde 3-phosphate and pyruvate
Step 1 of 1: 1-deoxy-D-xylulose-5-phosphate synthase, gene dxs (Sde_3381), UniProt Q21F93, EC 2.2.1.7
  D-glyceraldehyde 3-phosphate + pyruvate + H(+) = 1-deoxy-D-xylulose 5-phosphate + CO2 [RHEA:12605]
  Cofactors: Mg(2+), thiamine diphosphate
  Evidence for the pathway: by sequence model

Pathway: 1-deoxy-D-xylulose 5-phosphate biosynthesis (metabolic intermediate biosynthesis) in Saccharophagus degradans (strain 2-40 / ATCC 43961 / DSM 17024).
